cariporide
Mytilus galloprovincialis, Comparative Toxicogenomics Database, MeSH C093373

Interactions in context:
- cariporide inhibits the reaction [Cadmium Chloride results in increased expression of CAT mRNA] (PMID 24316436)
- cariporide inhibits the reaction [Estradiol results in increased expression of CAT mRNA] (PMID 24316436)
- cariporide inhibits the reaction [Cadmium Chloride results in increased expression of GSTP1 mRNA] (PMID 24316436)

Effects on cell and tissue processes:
- cariporide inhibits the reaction [Cadmium Chloride results in increased cellular lipid catabolic process], in Hemocytes (PMID 24316436)
- cariporide inhibits the reaction [Estradiol results in increased cellular lipid catabolic process], in Hemocytes (PMID 24316436)
- cariporide inhibits the reaction [Cadmium Chloride results in increased cellular response to DNA damage stimulus], in Hemocytes (PMID 24316436)
- cariporide inhibits the reaction [Estradiol results in increased cellular response to DNA damage stimulus], in Hemocytes (PMID 24316436)
- cariporide inhibits the reaction [Cadmium Chloride results in increased reactive oxygen species metabolic process], in Hemocytes (PMID 24316436)
- cariporide inhibits the reaction [Estradiol results in increased reactive oxygen species metabolic process], in Hemocytes (PMID 24316436)
- cariporide inhibits the reaction [Cadmium Chloride results in increased superoxide anion generation], in Hemocytes (PMID 24316436)
- cariporide inhibits the reaction [Estradiol results in increased superoxide anion generation], in Hemocytes (PMID 24316436)
